Pathway figure: Ct central metabolism
Paper: Comprehensive Flux Modeling of Chlamydia trachomatis Proteome and qRT-PCR Data Indicate Biphasic Metabolic Differences Between Elementary Bodies and Reticulate Bodies During Infection. Manli Yang, et al. Front Microbiol. 2019;10:2350. PMC6803457, F6

Caption: Overview of Ct central metabolism. The enzymes labeled in red were validated in their activity of expression by RT-qPCR. EMP, glycolysis; PPP, pentose phosphate pathway; GPL, glycerophospholipid metabolism; GNG, gluconeogenesis; TCA, tricarboxylic acid cycle; FA, fatty acid biosynthesis. araD, ribulose-phosphate 3-epimerase; tktB, transketolase; tkl, transketolase; pgi, glucose-6-phosphate isomerase; pfkA_1, 6-phosphofructokinase; gapA, glyceraldehyde 3-phosphate dehydrogenase; pykF, pyruvate kinase; pfkA_2, pyrophosphate–fructose-6-phosphate 1-phosphotransferase; gpdA, glycerol-3-phosphate dehydrogenase (NAD(P) +); plsB, glycerol-3-phosphate O-acyltransferase; plsX, glycerol-3-phosphate O-acyltransferase; plsC, 1-acyl-sn-glycerol-3-phosphate acyltransferase; mdhC, malate dehydrogenase; fumC, fumarate hydratase class II; sucC, succinyl-CoA synthetase beta subunit; sucD, succinyl-CoA synthetase alpha subunit; sucA, 2-oxoglutarate dehydrogenase; sucB, 2-oxoglutarate dehydrogenase; fabD, Malonyl CoA-acyl carrier protein transacylase; glmS, glutamine-fructose-6-phosphate aminotransferase; pyrG, CTP synthase; folX, dihydroneopterin aldolase; folP, dihydropteroate synthase; folA, dihydrofolate reductase.
